Caption: Schematic of myocardial abnormalties revealed in human HFpEF. The left side shows components of the beta-adrenergic (b-AR) pathway from the receptor to adenylcyclase (AC), generation of cyclic AMP (cAMP) to activation of protein kinase A (PKA). The latter is involved with modification of L-type calcium channels, phospholamban (PLN), titin, and other regulatory thin filament proteins (e.g. troponin I, TnI) which influence myofilament stiffness and contractile activation. Evidence suggests a deficiency in this signaling pathway in HFpEF, with increased titin stiffness and depressed β-AR responsiveness. The middle section shows transforming growth factor b (TGFb) and Gq-protein coupled receptor (GqPR) signaling involving transcription factors (Smad), phospholipase C (PLC) and mitogen activated kinases (MAPk) which are involved with activation of pro-fibrotic and hypertrophic cascades. At the right is the nitric oxide synathase (NOS) pathway resulting in NO activation of soluble guanylatecyclase (sGC), generation of cyclic GMP (cGMP) and activation of protein kinase G (PKG). In the middle is reactive oxygen species (ROS) activated by TGFb, b-AR, and GqPR coupled signaling – which inhibits the NOS-cGMP generation and thereby PKG activity, stimulates CamKII which can render sarcoplasmic reticular (SR) calcium release by the ryanodine receptor (RyR2) more promiscuous. ROS and CamKII also impact titin to influence stiffening. Lastly, the upper right depicts the role of matrix modulation by cytokines/inflammation, and the by-directional interaction of these factors with the myocyte. (Illustration credit: Ben Smith)
Paper: Unmet Needs in Cardiovascular Science and Medicine. Kavita Sharma, et al. Circ Res. ;115(1):79-96. PMC4146618, F1
Pathway figure: Myocardial abnormalties revealed in human HFpEF
